Pathway: dimethylallyl diphosphate biosynthesis
Organism: Parabacteroides distasonis (strain ATCC 8503 / DSM 20701 / CIP 104284 / JCM 5825 / NCTC 11152)

Class: Isoprenoid biosynthesis

Sub-pathway: dimethylallyl diphosphate from (2E)-4-hydroxy-3-methylbutenyl diphosphate
Step 1 of 1: 4-hydroxy-3-methylbut-2-enyl diphosphate reductase, gene ispH (BDI_3740), UniProt A6LIB3, EC 1.17.7.4
  isopentenyl diphosphate + 2 oxidized [2Fe-2S]-[ferredoxin] + H2O = (2E)-4-hydroxy-3-methylbut-2-enyl diphosphate + 2 reduced [2Fe-2S]-[ferredoxin] + 2 H(+) [RHEA:24488]
  dimethylallyl diphosphate + 2 oxidized [2Fe-2S]-[ferredoxin] + H2O = (2E)-4-hydroxy-3-methylbut-2-enyl diphosphate + 2 reduced [2Fe-2S]-[ferredoxin] + 2 H(+) [RHEA:24825]
  Cofactors: [4Fe-4S] cluster
  Evidence for the pathway: by sequence model
